SLC4A9 (Homo sapiens): relations recorded in Comparative Toxicogenomics Database

SLC4A9 is affected by benzo[a]pyrene [PMID 27901495].